Regulon: Glycine regulon
Species: Streptococcus sanguinis SK36
Database: RegPrecise 3
Biological process: Glycine metabolism
Effector: Glycine
Regulator family: RF00504
Regulog: Glycine - Streptococcaceae
Regulator type: RNA regulatory element
Size: 1 genes in 1 operons
Method: comparative genomics reconstruction; positions are relative to the first gene's start codon

Regulated operons:
Operon glyP
  Element: GACGGAACTCTGGAG... at -177 (score 60)
  glyP (SSA_0363): Sodium/glycine symporter GlyP
